Automatic matches of the figure's words to Homo sapiens gene names (unchecked): RUNX2, CAT, CTSK, NFATC1

Caption: a The TA-GelMA-coated Mg implant was placed in the femoral region of osteoporotic fracture rats. b The TA-GelMA coating scavenged excess reactive oxygen species (ROS) and reduced Mg degradation via a quinone reaction that improved coating compactness and hydrophobicity. c TA-GelMA facilitated the upregulation of antioxidant enzyme expression via the Nrf2 signaling pathway, thereby promoting osteogenesis and inhibiting bone resorption, ultimately promoting osteoporotic fracture healing
Paper: Intelligence-responsive wettability switch coating on magnesium implants for treating osteoporotic fracture. Guobin Qi, et al. Nat Commun. 2026;17(NA). PMC13309528, F1
Pathway figure: Schematic illustration for the application of TA-GelMA-coated Mg implants in enhancing osteoporotic fracture healing
